Organism: Mus musculus
Source: CORUM 5.0

Subunits:
- Chi3l1
- Il13
- Il13ra2

Complex: Chi3l1-Il13ra2-Il13ra2 complex